28 reactions in ModelSEED biochemistry, ordered through shared intermediates.

1. rxn09956 | aldehyde dehydrogenase [NAD(P)+] | H2O + NAD + Decanal => NADH + 2 H+ + Decanoate | EC 1.2.1.5; dG'0 -8.6 +/- 0.4 kcal/mol (eQuilibrator)
2. rxn19100 | RXN-4444.c.metaexp.CPD-7867_CPD-7880 | O2 + 1-Dodecanol => H2O2 + Dodecanal
3. rxn09958 | aldehyde dehydrogenase [NAD(P)+] | H2O + NAD + Dodecanal => NADH + 2 H+ + ddca | EC 1.2.1.5; dG'0 -8.6 +/- 0.4 kcal/mol (eQuilibrator)
4. rxn19102 | RXN-4444.c.metaexp.CPD-7869_CPD-7882 | O2 + 1-eicosanol => H2O2 + eicosanal
5. rxn36362 | aldehyde dehydrogenase [NAD(P)+] | H2O + NAD + eicosanal => NADH + 2 H+ + Arachidic acid | EC 1.2.1.5; dG'0 -8.6 +/- 0.4 kcal/mol (eQuilibrator)
6. rxn19106 | RXN-4444.c.metaexp.CPD-7875_CPD-7886 | O2 + 1-tetradecanol => H2O2 + tetradecanal
7. rxn09960 | aldehyde dehydrogenase [NAD(P)+] | H2O + NAD + tetradecanal => NADH + 2 H+ + Myristic acid | EC 1.2.1.5; dG'0 -8.6 +/- 0.4 kcal/mol (eQuilibrator)
8. rxn19112 | aldehyde dehydrogenase [NAD(P)+] | H2O + NAD + hexacosanal => NADH + 2 H+ + hexacosanoate | EC 1.2.1.5; dG'0 -8.6 +/- 0.4 kcal/mol (eQuilibrator)
9. rxn19113 | aldehyde dehydrogenase [NAD(P)+] | H2O + NAD + octacosanal => NADH + 2 H+ + montanate | EC 1.2.1.5; dG'0 -8.6 +/- 0.4 kcal/mol (eQuilibrator)
10. rxn19114 | aldehyde dehydrogenase [NAD(P)+] | H2O + NAD + triacontanal => NADH + 2 H+ + melissate | EC 1.2.1.5; dG'0 -8.6 +/- 0.4 kcal/mol (eQuilibrator)
11. rxn23933 | RXN-4443.c | Alkanes <=> Long-chain-alcohols
12. rxn20052 | long-chain fatty alcohol oxidase | O2 + Long-chain-alcohols <=> H2O2 + Long-Chain-Aldehydes | EC 1.1.3.20
13. rxn36474 | aldehyde dehydrogenase [NAD(P)+] | H2O + NAD + 9-octadecenal => NADH + 2 H+ + Oleate | EC 1.2.1.5; dG'0 -8.6 +/- 0.4 kcal/mol (eQuilibrator)
14. rxn36540 | aldehyde dehydrogenase [NAD(P)+] | H2O + NAD + docosanal => NADH + 2 H+ + Docosanoate | EC 1.2.1.5; dG'0 -8.6 +/- 0.4 kcal/mol (eQuilibrator)
15. rxn36543 | aldehyde dehydrogenase [NAD(P)+] | H2O + NAD + dotriacontanal => NADH + 2 H+ + dotriacontanoate | EC 1.2.1.5; dG'0 -8.6 +/- 0.4 kcal/mol (eQuilibrator)
16. rxn36557 | aldehyde dehydrogenase [NAD(P)+] | H2O + NAD + tetracosanal => NADH + 2 H+ + tetracosanoate | EC 1.2.1.5; dG'0 -8.6 +/- 0.4 kcal/mol (eQuilibrator)
17. rxn36561 | aldehyde dehydrogenase [NAD(P)+] | H2O + NAD + tetratriacontanal => NADH + 2 H+ + geddate | EC 1.2.1.5; dG'0 -8.6 +/- 0.4 kcal/mol (eQuilibrator)
18. rxn37246 | RXN-4465.c.metaexp.16-HYDROXYPALMITATE_CPD-10512 | O2 + 16-Hydroxypalmitate => H2O2 + 16-Oxo-palmitate
19. rxn37247 | RXN-4465.c.metaexp.18-HYDROXYOLEATE_18-OXOOLEATE | O2 + 18-Hydroxyoleate => H2O2 + 18-Oxooleate
20. rxn37248 | RXN-4465.c.metaexp.CPD-13098_CPD-7838 | O2 + 22-Hydroxydocosanoate => H2O2 + 22-Oxo-docosanoate
21. rxn44901 | unnamed reaction | O2 + Reduced flavin + Long-Chain-Alkanes <=> H2O + H+ + Flavin + Long-chain-alcohols
22. rxn23934 | RXN-4444.c | O2 + Long-chain-alcohols <=> H2O2 + Fatty-Aldehydes
23. rxn23892 | RXN-4142.c | H2O + NAD + Fatty-Aldehydes <=> NADH + H+ + Fatty-Acids | EC 1.2.1.3
24. rxn23937 | RXN-4464.c | 2 NADPH + O2 + Fatty-Acids <=> H2O + 2 NADP + OMEGA-HYDROXY-FATTY-ACID
25. rxn23938 | RXN-4465.c | O2 + OMEGA-HYDROXY-FATTY-ACID <=> H2O2 + OMEGA-ALDEHYDE-FATTY-ACID
26. rxn23950 | RXN-4466.c | H2O + NAD + OMEGA-ALDEHYDE-FATTY-ACID <=> NADH + dicarboxylate
27. rxn44522 | unnamed reaction | H2O + NAD + OMEGA-ALDEHYDE-FATTY-ACID <=> NADH + 2 H+ + Alpha-omega-dicarboxylates
28. rxn47109 | fatty acid omega-hydroxylase | NADPH + O2 + H+ + Fatty-Acids <=> H2O + NADP + OMEGA-HYDROXY-FATTY-ACID

Name of this MetaCyc pathway: alkane oxidation
Classes: Fatty Acid Degradation; Fatty Acid and Lipid Degradation; Degradation/Utilization/Assimilation